Anaphase promoting complex ubiquitin-ligase

Organism: Plasmodium falciparum 3D7
Source: Malaria Parasite Metabolic Pathways (MPMP)

Roles in the map and the genes that fill them:
- Apc 10: PF3D7_1217600 (anaphase-promoting complex subunit 10, putative)
- Apc 11: PF3D7_0624500 (anaphase-promoting complex subunit 11, putative)
- Apc 3: PF3D7_0501700 (anaphase-promoting complex subunit 3, putative)
- Apc1: PF3D7_0728100 (anaphase-promoting complex subunit 1, putative)
- Cdc 20: PF3D7_1026400 (cell division cycle protein 20 homolog, putative)
- E1 (EC 6.2.1.45): PF3D7_1225800 (ubiquitin-activating enzyme E1)
- E2 (EC 2.3.2.23): PF3D7_0921000 (ubiquitin-conjugating enzyme E2, putative); PF3D7_1203900 (ubiquitin-conjugating enzyme E2)
- NEDD8-activating enzyme E1 catalytic subunit, putative (EC 6.2.1.45): PF3D7_0817000
- Ubiquitin: PF3D7_0505800 (small ubiquitin-related modifier); PF3D7_1113400 (ubiquitin domain-containing protein DSK2, putative)

Category: Biochemistry > Post-translational - Ubiquitin-dependent processes
